# Branched-chain-amino-acid aminotransferase (gene BCAT2, UniProt Q5E9U7, BMDBP00229, locus 18q24)

Organism: Bos taurus
Type: enzyme
General function: Amino acid transport and metabolism

## Associated metabolites
L-Glutamic acid; L-Isoleucine; Oxoglutaric acid; L-Leucine; L-Valine; Pyridoxal 5'-phosphate